Caption: Selenium availability in the tumor microenvironment influences the phenotype of macrophages. In a Se-deficient microenvironment TAMs lose glutathione dependent peroxidases (GPxs) and phagocytic activities (M1-like feature) toward transformed cells and produce PGE2 and TXA2 from arachidonic acid by cyclooxygenase (COX) supporting the highly glycolytic cancer stem cells (CSC). In the presence of selenium, TAMs rely on selenium importer SEPP1, and increase the selenoproteins which in turn polarize the macrophages toward an M2-like phenotype, with activation of PPARγ, degradation of pro-inflammatory PGE2, and production of Δ12-PGJ2. Δ12-PGJ2 activates the tumor suppressor protein p53, which in turn upregulates the TCA cycle and oxidative phosphorylation and lowers glucose uptake by the cells. As a compensatory mechanism the antioxidant machinery (selenium dependent thioredoxin reductases TrxRs and glutathione peroxidases GPxs) is enhanced but the increase is not sufficient to control ROS production. In a Se-rich microenvironment, its lower uptake might be assumed as one of the mechanisms through which neoplastic cells modulate M2-like macrophages and/or sustain TAMs function. In parts the figures are based on speculations and have been prepared by assembling in-house built cellular metabolic pathway outlines with a modified and adapted version of BioRender images.
Paper: Understanding Metal Dynamics Between Cancer Cells and Macrophages: Competition or Synergism?. Marina Serra, et al. Front Oncol. 2020;10:646. PMC7203474, F4
Pathway figure: Selenium availability in the tumor microenvironment influences the phenotype of macrophages
